A compound

## Properties
- Formula: C22H34O3
- Exact mass: 346.2508
- Mol weight: 346.50

## Reactions
- Taxa-4(20),11(12)-dien-5alpha-yl acetate + [Reduced NADPH---hemoprotein reductase] + Oxygen <=> this compound + [Oxidized NADPH---hemoprotein reductase] + H2O (R13493, EC 1.14.14.191)
- this compound + [Reduced NADPH---hemoprotein reductase] + Oxygen <=> 5,20-Epoxy-9alpha-hydroxytaxa-11-en-4alpha-yl acetate + [Oxidized NADPH---hemoprotein reductase] + H2O (R13550, EC 1.14.14.185)

## Pathways
- Diterpenoid biosynthesis (map00904)
- Metabolic pathways (map01100)
- Biosynthesis of secondary metabolites (map01110)

This compound is 5,20-Epoxytaxa-11-en-4alpha-yl acetate.
KEGG compound C23033

## Cross-references
- PubChem: 513131684
